# hsa-miR-451a

Organism: Homo sapiens
Source: DIANA-TarBase

Experimentally supported targets (13):
ADAD1 ADGRD1 ADNP BMI1 PFAS SASH1 SNRNP35 SUPT16H UQCRQ WDR1 WDR26 WDR45B ZNF551
